Reaction: 259 UTP + 222 GTP + 299 CTP + 620 ATP = 1000 diphosphate + 400 ADP + 319 mRNA + 400 phosphate
Not balanced or not checked.
Compounds:
- UTP (MNXM1101474; chebi:46398), C9H11N2O15P3, charge -4, SMILES O=C1C=CN([C@@H]2O[C@H](COP(=O)([O-])OP(=O)([O-])OP(=O)([O-])[O-])[C@@H](O)[C@H]2O)C(=O)N1
- GTP (MNXM1103553; chebi:37565), C10H12N5O14P3, charge -4, SMILES NC1=NC2=C(N=CN2[C@@H]2O[C@H](COP(=O)([O-])OP(=O)([O-])OP(=O)([O-])[O-])[C@@H](O)[C@H]2O)C(=O)N1
- CTP (MNXM1103718; chebi:37563), C9H12N3O14P3, charge -4, SMILES NC1=NC(=O)N([C@@H]2O[C@H](COP(=O)([O-])OP(=O)([O-])OP(=O)([O-])[O-])[C@@H](O)[C@H]2O)C=C1
- ATP (MNXM3; chebi:30616), C10H12N5O13P3, charge -4, SMILES NC1=NC=NC2=C1N=CN2[C@@H]1O[C@H](COP(=O)([O-])OP(=O)([O-])OP(=O)([O-])[O-])[C@@H](O)[C@H]1O
- diphosphate (MNXM11; chebi:33019), HO7P2, charge -3, SMILES [H]OP(=O)([O-])OP(=O)([O-])[O-]
- ADP (MNXM40333; chebi:456216), C10H12N5O10P2, charge -3, SMILES NC1=NC=NC2=C1N=CN2[C@@H]1O[C@H](COP(=O)([O-])OP(=O)([O-])[O-])[C@@H](O)[C@H]1O
- mRNA (MNXM61508; chebi:33699)
- phosphate (MNXM9; chebi:43474), HO4P, charge -2, SMILES [H]OP(=O)([O-])[O-]

The same reaction in each source database:
- ModelSEED: 0.62 ATP + 0.222 GTP + 0.299 CTP + 0.259 UTP = 0.4 ADP + 0.4 Phosphate + PPi + 0.319 mRNA

Names: rna synthesis reaction; RNA-SYNTH-RXN

Source identifiers: ModelSEED rxn12361
MetaNetX MNXR144792
